Organism: Staphylococcus aureus (strain Newman)

Sub-pathway: 7,8-dihydroneopterin triphosphate from GTP
Step 1 of 1: GTP cyclohydrolase FolE2, gene folE2 (NWMN_0529), UniProt A6QEL9, EC 3.5.4.16
  GTP + H2O = 7,8-dihydroneopterin 3'-triphosphate + formate + H(+) [RHEA:17473]
  Evidence for the pathway: by sequence model

Pathway: 7,8-dihydroneopterin triphosphate biosynthesis (cofactor biosynthesis) in Staphylococcus aureus (strain Newman).
